SynGO synapse annotation of Drd3
GO-CAM causal activity model. Organism: Rattus norvegicus.
Rationale: Fig.1: "Immunoperoxidase labeling for the D3 receptor in the nucleus accumbens of rat brain" - "Images (a-d) showing that immunoreactivity for D3R, is localized at asymmetric synapses in dendritic spines (ed) in medium-sized spiny neurons of the nucleus accumbens. Note the high density of labeling in, or near, the region of the post-synaptic density at the head of dendritic spines (particularly visible in a sagittal section of a dendritic spine in d), which is juxtaposed to presynaptic terminal profiles (t), containing clear vesicles and forming asymmetric synapses." - Based on the known transmembrane topology of the protein, the "integral component of ... membrane" term was chosen.. Experimental description: "Immunoperoxidase labeling for the D3 receptor in the nucleus accumbens of rat brain."

Annotated activities:
1. activity of Drd3 [electron microscopy, immunodetection assay: PMID 23001156]
   occurs in: postsynaptic density membrane (part of glutamatergic synapse (part of striatum)) [PMID 23001156]

Gene products: Drd3